EC 4.1.1.47: tartronate-semialdehyde synthase (BRENDA)
Reaction: 2 glyoxylate = 2-hydroxy-3-oxopropanoate + CO2
Class: Lyases > Carbon-carbon lyases > Carboxy-lyases
Synonyms: Synthase, tartronate semialdehyde, Tartronate semialdehyde carboxylase, Glyoxylate carbo-ligase, Glyoxylic carbo-ligase, Hydroxymalonic semialdehyde carboxylase, Tartronic semialdehyde synthase, Tartronic semialdehyde carboxylase, Glyoxalate carboligase, Glyoxylate carboligase, Glyoxylate carboxy-lyase, Glyoxylate carboxy-lyase (dimerizing and reducing), Tartronate-semialdehyde synthase, GCL, tartronate semialdehyde synthase
BRENDA pathways: glycolate and glyoxylate degradation
KEGG pathways: Glyoxylate and dicarboxylate metabolism
MetaCyc pathways: glycolate and glyoxylate degradation I

Cromartie, T.H.; Walsh, C.T. Escherichia coli glyoxalate carboligase (1976), J. Biol. Chem., 251, 329-333.
Organisms: Escherichia coli
Substrates and products: Glyoxylate -> Tartronate semialdehyde + CO2
Cofactors: 1,5-Dihydro-5-deaza-FADH2 (reconstitution of the apoenzyme with 50% recovery of the ativity, Km: 0.00071); 5-deaza-FAD (can reconstitute the apoenzyme to full activity, Km: 0.00074 mM); FAD (coenzyme); FAD (1 mol of FAD per mol of dimer, Km: 0.00025 mM)
Subunits: dimer (2 * 68000, SDS-PAGE)
Molecular weight: 68000 Da (2 * 68000, SDS-PAGE); 145000 Da (gel filtration)

Badour, S.S.; Waygood, E.R. Glyoxylate carboxy-lyase activity in the unicellular green alga Gloeomonas sp. (1971), Biochim. Biophys. Acta, 242, 493-499.
Organisms: Gloeomonas sp.
Substrates and products: Glyoxylate -> Tartronate semialdehyde + CO2
Cofactors: thiamine diphosphate (cofactor)
Metals and ions: Mg2+ (required)
KM: 0.2 mM for glyoxylate

Gupta, N.K.; Vennesland, B. Glyoxylate carboligase of Escherichia coli: a flavoprotein (1964), J. Biol. Chem., 239, 3787-3789.
Organisms: Escherichia coli
Substrates and products: Glyoxylate -> Tartronate semialdehyde + CO2
Cofactors: FAD (coenzyme); thiamine diphosphate (dependent on)

Eschmann, K.; Kaltwasser, H. Inhibition of purine utilization by adenine in Alcaligenes eutrophus H16 (1980), Arch. Microbiol., 125, 29-34.
Organisms: Cupriavidus necator, Cupriavidus necator H16 / ATCC 23440 / NCIB 10442 / S-10-1
Protein: basonym Alcaligenes eutrophus [Cupriavidus necator]
Natural substrates and products: Glyoxylate -> ? (synthesis of the enzyme and thus the degradation of purine derivatives is repressed by high concentrations of adenine) [Cupriavidus necator, Cupriavidus necator H16 / ATCC 23440 / NCIB 10442 / S-10-1]
Substrates and products: Glyoxylate -> Tartronate semialdehyde + CO2 [Cupriavidus necator, Cupriavidus necator H16 / ATCC 23440 / NCIB 10442 / S-10-1]

Braun, W.; Kaltwasser, H. Untersuchungen zum Glyoxylsäurestoffwechsel von Bacillus fastidiosus Stamm 83 (1979), Arch. Microbiol., 121, 129-134.
Organisms: Metabacillus fastidiosus, Metabacillus fastidiosus 83
Natural substrates and products: Glyoxylate -> ? (enzyme of the glyoxylate metabolism) [Metabacillus fastidiosus, Metabacillus fastidiosus 83]
Substrates and products: Glyoxylate -> Tartronate semialdehyde + CO2 [Metabacillus fastidiosus, Metabacillus fastidiosus 83]

Dijkhuizen, L.; Knight, M.; Harder, W. Metabolic regulation in Pseudomonas oxalaticus OX1. Autotrophic and heterotrophic growth on mixed substrates (1978), Arch. Microbiol., 116, 77-83.
Organisms: Cupriavidus oxalaticus, Cupriavidus oxalaticus OX1
Substrates and products: Glyoxylate -> Tartronate semialdehyde + CO2 [Cupriavidus oxalaticus, Cupriavidus oxalaticus OX1]

Paul, J.S.; Volcani, B.E. Photorespiration in diatoms. IV. Two pathways of glycolate metabolism in synchronized cultured of Cylindrotheca fusiformis (1976), Arch. Microbiol., 110, 247-252.
Organisms: Cylindrotheca fusiformis
Natural substrates and products: Glyoxylate -> ? (the enzyme is stimulated by light and inhibited during nitrogen starvation, activity is only partially recovered after reintroduction of nitrate)
Substrates and products: Glyoxylate -> Tartronate semialdehyde + CO2

Chang, Y.Y.; Wang, A.Y.; Cronan, J.E. Molecular cloning, DNA sequencing, and biochemical analyses of Escherichia coli glyoxylate carboligase (1993), J. Biol. Chem., 268, 3911-3919.
Organisms: Escherichia coli
Substrates and products: Glyoxylate -> Tartronate semialdehyde + CO2
Subunits: x * 64738, calculation from DNA sequence
Molecular weight: 64738 Da (x * 64738, calculation from DNA sequence)

Shaanan, B.; Chipman, D.M. Reaction mechanisms of thiamin diphosphate enzymes: new insights into the role of a conserved glutamate residue (2009), FEBS J., 276, 2447-2453.
Organisms: Escherichia coli
Natural substrates and products: 2 glyoxylate -> tartronate semialdehyde + CO2
Cofactors: thiamine diphosphate (the structure of glyoxylate carboligase reveals that there is no glutamate in a position to interact with N1 of thiamine diphosphate, the position homologous to the conserved glutamate is occupied by Val51)
Variants: V51D (replacement of Val51 by an amino acid with a carboxylate in its side chain (glutamate or aspartate) has striking and significant effects, V51D variant of glyoxylate carboligase undergoes proton exchange at a rate 6fold higher than the wild-type enzyme)
Names used: GCL; Glyoxylate carboligase

Kaplun, A.; Binshtein, E.; Vyazmensky, M.; Steinmatz, A.; Barak, Z.; Chipman, D.M.; Tittmann, K.; Shaanan, B. Glyoxylate carboligase lacks the canonical active site glutamate of thiamine-dependent enzymes (2008), Nat. Chem. Biol., 4, 113-118.
Organisms: Escherichia coli K-12
Protein: gcl (P0AEP7)
Natural substrates and products: 2 glyoxylate -> tartronate semialdehyde + CO2
Cofactors: FAD; thiamine diphosphate
Metals and ions: Mg2+
KM: 0.2 mM for glyoxylate (mutant V51D); 0.54 mM for glyoxylate (mutant V51E); 0.9 mM for glyoxylate (wild-type enzyme); 1.1 mM for glyoxylate (mutant V51S); 1.2 mM for glyoxylate (mutant E52Q)
kcat: 0.25 s-1 for glyoxylate (mutant V51D); 2.9 s-1 for glyoxylate (mutant V51E); 18.5 s-1 for glyoxylate (mutant V51S); 18.9 s-1 for glyoxylate (wild-type enzyme); 19.7 s-1 for glyoxylate (mutant E52Q)
kcat/KM: 1.3 mM-1 s-1 for glyoxylate (mutant V51D); 5.3 mM-1 s-1 for glyoxylate (mutant V51E); 16.5 mM-1 s-1 for glyoxylate (mutant E52Q); 17.3 mM-1 s-1 for glyoxylate (mutant V51S); 21 mM-1 s-1 for glyoxylate (wild-type enzyme)
Specific activity: 0.2 µmol/min/mg (mutant V51D catalyzes the formation of the product nearly two orders of magnitude more slowly than the wild-type enzyme); 2.7 µmol/min/mg (mutant V51E is about seven times slower than the wild-type enzyme); 17.1 µmol/min/mg (mutant V51S is nearly as active as the wild-type enzyme); 17.5 µmol/min/mg (wild-type enzyme); 18.3 µmol/min/mg (mutant E52Q)
Variants: E52Q (site-directed mutagenesis); V51D (site-directed mutagenesis); V51E (site-directed mutagenesis); V51S (site-directed mutagenesis)
Subunits: homotetramer (the apparent functional unit is a dimer with a pair of identical thiamine diphosphate binding sites at the dimer interface)
Crystal structure: glyoxylate carboligase crystallizes with 6 monomers (a tetramer and a dimer) in an asymmetric unit, vapor diffusion hanging-drop, 2-4 microlitre of protein solution (5-15 mg/ml, 100 micromolar ThDP, 10 micromolar FAD, 1mM MgCl2 and 10 mM quinone Q0) are mixed with equal volume of reservoir solution (0.5% PEG6000, 0.5M NaCl, 40 mM DTT), pH 8.00, temperature 294K, space group P41212, resolution 2.70 A
Cloning: expression in Escherichia coli
Purification: nickel affinity chromatography
Names used: GCL; Glyoxylate carboligase

Li, X.Z.; Klebensberger, J.; Rosche, B. Effect of gcl, glcB and aceA disruption on glyoxylate conversion by Pseudomonas putida JM37 (2010), J. Microbiol. Biotechnol., 20, 1006-1010.
Organisms: Pseudomonas putida, Pseudomonas putida JM37
Substrates and products: Glyoxylate -> Tartronate semialdehyde + CO2 [Pseudomonas putida, Pseudomonas putida JM37]
Function: malfunction (a mutation of tartronate semialdehyde synthase does not influence glyoxylic acid conversion) [Pseudomonas putida]
Names used: GCL [Pseudomonas putida]; tartronate semialdehyde synthase [Pseudomonas putida]

Grostern, A.; Sales, C.M.; Zhuang, W.Q.; Erbilgin, O.; Alvarez-Cohen, L. Glyoxylate metabolism is a key feature of the metabolic degradation of 1,4-dioxane by Pseudonocardia dioxanivorans strain CB1190 (2012), Appl. Environ. Microbiol., 78, 3298-3308.
Organisms: Pseudonocardia dioxanivorans, Pseudonocardia dioxanivorans CB1190
Natural substrates and products: Glyoxylate -> Tartronate semialdehyde + CO2 [Pseudonocardia dioxanivorans, Pseudonocardia dioxanivorans CB1190]
Names used: Glyoxylate carboligase [Pseudonocardia dioxanivorans]

Mueckschel, B.; Simon, O.; Klebensberger, J.; Graf, N.; Rosche, B.; Altenbuchner, J.; Pfannstiel, J.; Huber, A.; Hauer, B. Ethylene glycol metabolism by Pseudomonas putida (2012), Appl. Environ. Microbiol., 78, 8531-8539.
Organisms: Pseudomonas putida, Pseudomonas putida JM37
Natural substrates and products: Glyoxylate -> Tartronate semialdehyde + CO2 [Pseudomonas putida, Pseudomonas putida JM37]
Expression: up-regulated (in ethylene glycol-treated cells glyoxylate carboligase expression is induced 9.6fold) [Pseudomonas putida]
Names used: GCL [Pseudomonas putida]; tartronate semialdehyde synthase [Pseudomonas putida]

Nemeria, N.; Binshtein, E.; Patel, H.; Balakrishnan, A.; Vered, I.; Shaanan, B.; Barak, Z.; Chipman, D.; Jordan, F. Glyoxylate carboligase: a unique thiamin diphosphate-dependent enzyme that can cycle between the 4'-aminopyrimidinium and 1,4'-iminopyrimidine tautomeric forms in the absence of the conserved glutamate (2012), Biochemistry, 51, 7940-7952.
Organisms: Escherichia coli
Natural substrates and products: Glyoxylate -> Tartronate semialdehyde + CO2
Substrates and products: the enzyme is unreactive with 2-ketoacids
Cofactors: thiamine diphosphate (dependent on)
kcat/KM: 0.58 mM-1 s-1 for glyoxylate (mutant enzyme I479V, in 50 mM KH2PO4 (pH 7.7), 0.06 M KCl, 0.1 mM thiamin diphosphate, 5 mM MgCl2, at 37°C); 0.65 mM-1 s-1 for glyoxylate (mutant enzyme I393V, in 50 mM KH2PO4 (pH 7.7), 0.06 M KCl, 0.1 mM thiamin diphosphate, 5 mM MgCl2, at 37°C); 1.3 mM-1 s-1 for glyoxylate (mutant enzyme V51D, in 50 mM KH2PO4 (pH 7.7), 0.06 M KCl, 0.1 mM thiamin diphosphate, 5 mM MgCl2, at 37°C); 1.79 mM-1 s-1 for glyoxylate (mutant enzyme L478A, in 50 mM KH2PO4 (pH 7.7), 0.06 M KCl, 0.1 mM thiamin diphosphate, 5 mM MgCl2, at 37°C); 2.06 mM-1 s-1 for glyoxylate (mutant enzyme I393A, in 50 mM KH2PO4 (pH 7.7), 0.06 M KCl, 0.1 mM thiamin diphosphate, 5 mM MgCl2, at 37°C); 21 mM-1 s-1 for glyoxylate (wild type enzyme, in 50 mM KH2PO4 (pH 7.7), 0.06 M KCl, 0.1 mM thiamin diphosphate, 5 mM MgCl2, at 37°C)
Specific activity: 0.06 µmol/min/mg (mutant enzyme L478A, in 50 mM KH2PO4 (pH 7.7), 0.06 M KCl, 0.1 mM thiamin diphosphate, 5 mM MgCl2, at 37°C); 0.2 µmol/min/mg (mutant enzyme V51D, in 50 mM KH2PO4 (pH 7.7), 0.06 M KCl, 0.1 mM thiamin diphosphate, 5 mM MgCl2, at 37°C); 0.68 µmol/min/mg (mutant enzyme I393A, in 50 mM KH2PO4 (pH 7.7), 0.06 M KCl, 0.1 mM thiamin diphosphate, 5 mM MgCl2, at 37°C); 0.84 µmol/min/mg (mutant enzyme I479V, in 50 mM KH2PO4 (pH 7.7), 0.06 M KCl, 0.1 mM thiamin diphosphate, 5 mM MgCl2, at 37°C); 0.93 µmol/min/mg (mutant enzyme I393V, in 50 mM KH2PO4 (pH 7.7), 0.06 M KCl, 0.1 mM thiamin diphosphate, 5 mM MgCl2, at 37°C); 17.5 µmol/min/mg (wild type enzyme, in 50 mM KH2PO4 (pH 7.7), 0.06 M KCl, 0.1 mM thiamin diphosphate, 5 mM MgCl2, at 37°C)
Variants: I393A (the mutation leads to a lower catalytic efficiency (3.9%) compared to the wild type enzyme. The enzyme is converted to an acetolactate synthase which can use pyruvate as a substrate with a catalytic efficiency (kcat/Km) of about 20times higher than that of the wild type enzyme); I393V (the mutation leads to a lower catalytic efficiency (5.3%) compared to the wild type enzyme); I479V (the mutation leads to a lower catalytic efficiency (4.8%) compared to the wild type enzyme); L478A (the mutation leads to a lower catalytic efficiency (0.34%) compared to the wild type enzyme); V51D (the substitution shifts the pH optimum to 6.0-6.2, the mutant is less active (1.2%) than the wild type enzyme (turnover rates are 2 orders of magnitude lower) despite having higher rate of activation of the coenzyme); V51D/I393A (the enzyme is converted to an acetolactate synthase which can use pyruvate as a substrate with a catalytic efficiency (kcat/Km) of about 20times higher than that of the wild type enzyme); V51E (the mutant is less active than the wild type enzyme (turnover rates are 7fold lower) despite having higher rate of activation of the coenzyme)
pH optimum: 7-7.7
Purification: HiTrap Chelating Ni column chromatography
Names used: GCL; Glyoxylate carboligase

Carvalho, J.d.e..F.; Madgwick, P.J.; Powers, S.J.; Keys, A.J.; Lea, P.J.; Parry, M.A. An engineered pathway for glyoxylate metabolism in tobacco plants aimed to avoid the release of ammonia in photorespiration (2011), BMC Biotechnol., 11, 111.
Organisms: Escherichia coli
Natural substrates and products: Glyoxylate -> Tartronate semialdehyde + CO2
Localisation: peroxisome
Subunits: x * 66000, SDS-PAGE
Molecular weight: 66000 Da (x * 66000, SDS-PAGE)
Cloning: expressed in Nicotiana tabacum cultivar Petit Havana
Names used: GCL; Glyoxylate carboligase